N(alpha)-acetyl-L-alanyl-L-alanine + H2O = N(alpha)-acetyl-L-alanine + L-alanine
Rhea reaction RHEA:83507

Left side:
- N(alpha)-acetyl-L-alanyl-L-alanine [N-acetyl-L-alanyl-L-alaninate]: CHEBI:233105; formula C8H13N2O4, charge -1; SMILES CC(=O)N[C@@H](C)C(=O)N[C@@H](C)C(=O)[O-]
- H2O [water]: CHEBI:15377; formula H2O, charge 0; SMILES O
Right side:
- N(alpha)-acetyl-L-alanine [N-acetyl-L-alaninate]: CHEBI:133520; formula C5H8NO3, charge -1; SMILES CC(=O)N[C@@H](C)C(=O)[O-]
- L-alanine [L-alanine zwitterion]: CHEBI:57972; formula C3H7NO2, charge 0; SMILES C[C@H]([NH3+])C(=O)[O-]
Reaction SMILES (left to right): CC(=O)N[C@@H](C)C(=O)N[C@@H](C)C(=O)[O-].[H]O[H]>>CC(=O)N[C@@H](C)C(=O)[O-].C[C@H]([NH3+])C(=O)[O-]
Status: approved, chemically balanced.

Enzymes curated in Swiss-Prot (6 proteins, 6 organisms):
- Rattus norvegicus (Rat): Apeh, Acylamino-acid-releasing enzyme (P13676; physiological direction left-to-right; experimental; PMID:15938642)
- Bos taurus (Bovine): APEH, Acylamino-acid-releasing enzyme (P80227; physiological direction left-to-right; by similarity)
- Homo sapiens (Human): APEH, Acylamino-acid-releasing enzyme (P13798; physiological direction left-to-right; by similarity)
- Mus musculus (Mouse): Apeh, Acylamino-acid-releasing enzyme (Q8R146; physiological direction left-to-right; by similarity)
- Oryctolagus cuniculus (Rabbit): APEH, Acylamino-acid-releasing enzyme (P25154; physiological direction left-to-right; by similarity)
- Sus scrofa (Pig): APEH, Acylamino-acid-releasing enzyme (P19205; physiological direction left-to-right; by similarity)

Literature: PMID:15938642
